plod1a (ZFIN:ZDB-GENE-030131-3165)
Organism: Danio rerio
Type: Gene Ontology causal activity model

Annotated activities:
- plod1a acts causally upstream of or within fin morphogenesis [mutant phenotype: PMID 21420398]
- plod1a acts causally upstream of or within fin development [mutant phenotype: PMID 21420398]